A lipid-related gene of Mus musculus (LIPID MAPS Proteome Database).

EC Number: 2.4.1.-
Function: Transfers a fucose to lacto-N-neotetraose but not to either alpha2,3-sialyl lacto-N-neotetraose or lacto-N-tetraose. Can catalyze the last step in the biosynthesis of Lewis antigen, the addition of a fucose to precursor polysaccharides. {ECO:0000269 PubMed:9756916}.
Pathway: Protein modification; protein glycosylation.
Similarity: Belongs to the glycosyltransferase 10 family. {ECO:0000305}.
Subcellular Location: Golgi apparatus, Golgi stack membrane {ECO:0000250}; Single-pass type II membrane protein {ECO:0000250}. Note=Membrane-bound form in trans cisternae of Golgi. {ECO:0000250}.
Tissue Specificity: Mainly detected in brain and kidney. {ECO:0000269 PubMed:9756916}.
KEGG pathways: Glycosphingolipid biosynthesis - globo series; Glycosphingolipid biosynthesis - lacto and neolacto series; Metabolic pathways; Other types of O-glycan biosynthesis
GO function: alpha-(1->3)-fucosyltransferase activity (IDA)
GO process: fucosylation (IDA); nervous system development (IEA); protein glycosylation (IDA)
GO component: Golgi apparatus (IEA); integral component of membrane (IEA)
Domains: Glycosyl transferase, family 10

The entry described above is Fut9, fucosyltransferase 9 (Mus musculus).